Operon: rimO
Organism: Escherichia coli K-12 MG1655
Source: RegulonDB 14.5
Location: 876710-878035, reverse strand
Promoter sequences: the transcription start is the capital letter

Genes in order:
1. rimO (b0835): ribosomal protein S12 methylthiotransferase RimO

Transcription units:
- rimO, from promoter rimOp, start -35 from rimO, sequence cctccgccagcgaatgagattgcgatacaaattttatccagaactctgtagaatccctgcCctgacctttcctgtaactga. Weak evidence.
